Disease: Simpson-Golabi-Behmel syndrome
KEGG disease H01215
Category: Congenital malformation

Simpson Golabi Behmel syndrome (SGBS) is a complex congenital overgrowth syndrome with features that include macroglossia, macrosomia, and renal and skeletal abnormalities as well as an increased risk of embryonal cancers. Most cases of SGBS are type 1, that appear to arise as a result of either deletions or point mutations within the glypican-3 (GPC3) gene. SGBS type 2 is a severe variant, that is associated with defects in OFD1.

## Genes
* (SGBS1) GPC3 (glypican 3)
* (SGBS2) OFD1 (OFD1 centriole and centriolar satellite protein)

## Networks
* IgSF CAM signaling (nt06546)

## Parent group
* Heparan sulfate proteoglycan gene defects

## Classification
* Human diseases in ICD-11 classification > 20 Developmental anomalies > Multiple developmental anomalies or syndromes > LD2C  Overgrowth syndromes
* Pathway-based classification of diseases > Cellular processes > nt06546  IgSF CAM signaling

## Comment
* Simpson-Golabi-Behmel syndrome, type 1 is also described in Heparan sulfate proteoglycan gene defects. [DS:H00493]

## Cross-references
* ICD-11: LD2C
* MeSH: C537340
* OMIM: 312870 300209

## References
* DeBaun MR et al. Simpson Golabi Behmel syndrome: progress toward understanding the molecular basis for overgrowth, malformation, and cancer predisposition. Mol Genet Metab 72:279-86 (2001) doi:10.1006/mgme.2001.3150
* Pilia G et al. Mutations in GPC3, a glypican gene, cause the Simpson-Golabi-Behmel overgrowth syndrome. Nat Genet 12:241-7 (1996) PMID:8589713 [GPC3]
* Budny B et al. A novel X-linked recessive mental retardation syndrome comprising macrocephaly and ciliary dysfunction is allelic to oral-facial-digital type I syndrome. Hum Genet 120:171-8 (2006) PMID:16783569 [OFD1]
